MNXR166418: O-phospho-L-seryl-tRNA:Cys-tRNA synthase

Reaction: O-phospho-L-seryl-tRNA(Cys) + hydrogen sulfide = L-Cysteinyl-tRNA(Cys) + phosphate
Not balanced or not checked.
EC numbers: 2.5.1.73 (O-phospho-L-seryl-tRNA:Cys-tRNA synthase)

The same reaction in each source database:
- Rhea 25686: O-phospho-L-seryl-tRNA(Cys) + hydrogen sulfide + H(+) = L-cysteinyl-tRNA(Cys) + phosphate
